Organism: Mus musculus
Source: TRRUST v2
Content: regulatory links found by sentence-based text mining and checked by hand

Activated targets (3):
- Calm1 (calmodulin 1): PMID 23963727
- Cdh1 (cadherin 1): PMID 15867346
- Cd44 (CD44 antigen): PMID 15867346

Targets, direction not stated (2):
- Ccna2 (cyclin A2): PMID 15225547
- Tmem50a (transmembrane protein 50A): PMID 24042015

Transcription factor: Smarca2 (SWI/SNF related BAF chromatin remodeling complex subunit ATPase 2)
